EC 1.1.1.213, 3alpha-hydroxysteroid dehydrogenase (A-specific) (SABIO-RK enzyme)
Other names: 3alpha-hydroxysteroid:NAD(P)+ oxidoreductase (A-specific)
Class: Oxidoreductases > Acting on the CH-OH group of donors > With NAD(+) or NADP(+) as acceptor

Reactions measured:
- NADP+ + Testosterone <-> H+ + NADPH + Androst-4-ene-3,17-dione
- H+ + NADPH + Progesterone <-> NADP+ + 5beta-Pregnane-3,20-dione
- NAD+ + 5alpha-Androstane-3alpha-ol-17-one <-> NADH + H+ + 5alpha-Androstane-3,17-dione
- NADP+ + 5alpha-Androstane-3alpha-ol-17-one <-> H+ + NADPH + 5alpha-Androstane-3,17-dione
- NADP+ + Indan-1-ol <-> H+ + NADPH + Indanone
- NAD+ + 3alpha-Hydroxy-5beta-cholanate <-> NADH + H+ + 3-Oxo-5beta-cholanate
- NAD+ + 3alpha-Hydroxy-5beta-androstan-17-one <-> NADH + H+ + 5beta-Androstane-3,17-dione
- NADP+ + 3alpha-Hydroxy-5beta-androstan-17-one <-> H+ + NADPH + 5beta-Androstane-3,17-dione
- NAD+ + 3alpha,7alpha-Dihydroxy-5beta-cholestane <-> NADH + H+ + 7alpha-Hydroxy-5beta-cholestan-3-one
- NADP+ + 3alpha,7alpha-Dihydroxy-5beta-cholestane <-> H+ + NADPH + 7alpha-Hydroxy-5beta-cholestan-3-one
- NADP+ + 3alpha,7alpha,12alpha-Trihydroxy-5beta-cholestane <-> H+ + NADPH + 7alpha,12alpha-Dihydroxy-5beta-cholestan-3-one
- NAD+ + 3alpha-Hydroxy-5beta-pregnane-20-one <-> NADH + H+ + 5beta-Pregnane-3,20-dione
- NADP+ + 3alpha-Hydroxy-5beta-pregnane-20-one <-> H+ + NADPH + 5beta-Pregnane-3,20-dione
- NADP+ + 3beta-Hydroxy-5beta-pregnane-20-one <-> H+ + NADPH + 5beta-Pregnane-3,20-dione
- NADP+ + Acenaphthen-1-ol <-> H+ + NADPH + 1-Acenaphthenone
- NADP+ + Benzene dihydrodiol <-> H+ + NADPH + Catechol
- H+ + NADPH + m-Nitrobenzaldehyde <-> NADP+ + m-Nitrobenzyl alcohol
- H+ + NADPH + p-Nitrobenzaldehyde <-> NADP+ + p-Nitrobenzyl alcohol
- H+ + NADPH + Pyridine-3-aldehyde <-> NADP+ + 3-Pyridinemethanol
- H+ + NADPH + 9,10-Phenanthroquinone <-> NADP+ + Phenanthrene-9,10-diol
- NAD+ + 3alpha-Hydroxy-5alpha-pregnan-20-one <-> NADH + H+ + 5alpha-Pregnane-3,20-dione
- NADP+ + (R)-Indan-1-ol <-> H+ + NADPH + Indanone
- NADP+ + (S)-Indan-1-ol <-> H+ + NADPH + Indanone
- H+ + NADPH + 4-Nitroacetophenone <-> NADP+ + 1-(4-Nitrophenyl)ethanol
- NADH + H+ + 5alpha-Androstane-17beta-ol-3-one <-> NAD+ + 5alpha-Androstane-3alpha,17beta-diol
- H+ + NADPH + 5alpha-Androstane-17beta-ol-3-one <-> NADP+ + 5alpha-Androstane-3alpha,17beta-diol
- H+ + NADPH + 5beta-Androstane-17beta-ol-3-one <-> NADP+ + 5beta-Androstane-3alpha,17beta-diol
- H+ + NADPH + Dimethylglyoxal <-> NADP+ + Acetoin
- H+ + NADPH + 2-Nitrobenzaldehyde <-> NADP+ + 2-Nitrobenzyl alcohol
- H+ + NADPH + 4-Benzoylpyridine <-> Unknown + NADP+
- H+ + NADPH + Menadione <-> NADP+ + Menadiol
- NADH + H+ + p-Nitrobenzaldehyde <-> NAD+ + p-Nitrobenzyl alcohol
- H+ + NADPH + 5beta-Androstane-17beta-ol-3-one <-> NADP+ + Androstanediol
- NADH + H+ + 9,10-Phenanthroquinone <-> NAD+ + Phenanthrene-9,10-diol
- H+ + NADPH + 3-Oxo-5beta-cholanate <-> NADP+ + 3alpha-Hydroxy-5beta-cholanate
- H+ + NADPH + Camphorquinone <-> Unknown + NADP+
- NADP+ + Benzene dihydrodiol <-> H+ + NADPH + 2-Hydroxycyclohexa-3,5-diene-1-one
- H+ + NADPH + 4-Chlorobenzaldehyde <-> NADP+ + p-Chlorobenzyl alcohol
- NADP+ + 1,2,3,4-Tetrahydronaphth-1-ol <-> H+ + NADPH + alpha-Tetralone
- H+ + NADPH + 20alpha-Hydroxy-5beta-pregnan-3-one <-> NADP+ + Pregnanediol
- NAD+ + Glycolithocholate <-> NADH + H+ + 3-Oxo-5beta-glycocholanate
- NAD+ + 5beta-Pregnane-3alpha,21-diol-20-one <-> NADH + H+ + 5beta-Pregnane-21-ol-3,20-dione
- NAD+ + Glycochenodeoxycholic acid <-> NADH + H+ + 7alpha-Hydroxy-3-oxo-5-beta-cholanoyl glycinate
- NADP+ + Glycolithocholate <-> H+ + NADPH + 3-Oxo-5beta-glycocholanate
- NADP+ + 5beta-Pregnan-3alpha,21-diol-20-one <-> H+ + NADPH + 5beta-Pregnan-21-ol-3,20-dione
- NADP+ + Glycochenodeoxycholate <-> H+ + NADPH + 7alpha-Hydroxy-3-oxo-5-beta-cholanoyl glycinate
- H+ + NADPH + 17alpha,21-Dihydroxy-5beta-pregnane-3,11,20-trione <-> NADP+ + Tetrahydrocortisone
- NADH + H+ + 5alpha-Pregnane-21-ol-3,20-dione <-> NAD+ + 5alpha-Pregnan-3alpha,21-diol-20-one
- NADH + H+ + 17alpha,21-Dihydroxy-5beta-pregnane-3,11,20-trione <-> NAD+ + Tetrahydrocortisone
- H+ + NADPH + 6-tert-Butyl-2,3-epoxy-5-cyclohexene-1,4-dione <-> NADP+ + 6-tert-Butyl-2,3-epoxy-4(S)-hydroxy-5-cyclohexene-1-one
- NADH + H+ + 6-tert-Butyl-2,3-epoxy-5-cyclohexene-1,4-dione <-> NAD+ + 6-tert-Butyl-2,3-epoxy-4(S)-hydroxy-5-cyclohexene-1-one
- H+ + NADPH + t-Butyl-p-benzoquinone <-> NADP+ + t-Butyl-p-hydrobenzoquinone
- NADH + H+ + Dihydrocortisone <-> NAD+ + Tetrahydrocortisone
- NADP+ + Tetrahydrocortisone <-> H+ + NADPH + Dihydrocortisone
- NADP+ + 5alpha-Androstane-17beta-ol-3-one <-> H+ + NADPH + 5alpha-Androstane-3,17-dione
- 2 NADP+ + trans-Cyclohexa-3,5-diene-1,2-diol <-> 2 H+ + 2 NADPH + 2-Hydroxycyclohexa-3,5-diene-1-one
- NADP+ + 3alpha-Hydroxyhexobarbital <-> H+ + NADPH + 3-Oxohexobarbital
- NADP+ + 3beta-Hydroxyhexobarbital <-> H+ + NADPH + 3-Oxohexobarbital
- NADP+ + 5alpha-Pregnan-3alpha,21-diol-20-one <-> H+ + NADPH + 5alpha-Pregnane-21-ol-3,20-dione